Biosynthesis of siderophore group nonribosomal peptides in Acinetobacter baumannii AB0057
Subsystem of Curated model of A. baumannii AB0057 (BioModels MODEL2406250011), a genome-scale metabolic model of Acinetobacter baumannii AB0057. It holds 2 reactions and 2 genes.

1. Isochorismatase, EC 3.3.2.1
   H2O + Isochorismate -> 2,3-Dihydro-2,3-dihydroxybenzoate + pyruvate  (cytoplasm)
   Genes: g.1744.peg.2573
   Rhea 11112, 11113; KEGG R03037; MetaNetX MNXR100785

2. 2,3-dihydro-2,3-dihydroxybenzoate dehydrogenase, EC 1.3.1.28
   2,3-Dihydro-2,3-dihydroxybenzoate + NAD+ <-> 2,3-Dihydroxybenzoate + H+ + NADH  (cytoplasm)
   Genes: g.1744.peg.1564
   Rhea 23824, 23825; KEGG R01505; MetaNetX MNXR97368